Target: TRAV21
Organism: Homo sapiens
Identifier: A0A0B4J279
Protein name: T cell receptor alpha variable 21

Regulation collected from pathway and interaction resources:
- FOXP3 (Forkhead box protein P3) regulates transcription of TRAV21 [HTRIdb; PMID 20554955]

Intercellular roles and location: plasma membrane, receptor